One lipid class (a kind of Isogloboside Fuc-iGb3Cer), from SwissLipids.
SMILES: O([C@@H]1[C@H](O[C@@H](OC[C@@H]([C@@H]([C@@H](CCCCCCCCCCCCCC)O)O)NC(*)=O)[C@@H]([C@H]1O)O)CO)[C@H]2[C@@H]([C@H]([C@H]([C@H](O2)CO)O)O[C@@H]3[C@@H]([C@H]([C@H]([C@H](O3)CO)O)O)O[C@@H]4O[C@H]([C@H]([C@H]([C@@H]4O)O)O)C)O

This is Isogloboside Fuc-iGb3Cer (t18:0).